# Caffeine + NADH + H+ + Oxygen <=> Theophylline + NAD+ + Formaldehyde + H2O
KEGG reaction R07971

[Equation]
Caffeine + NADH + H+ + Oxygen <=> Theophylline + NAD+ + Formaldehyde + H2O

[Compounds]
- H2O (C00001, H2O)
- NAD+ (C00003, C21H28N7O14P2)
- NADH (C00004, C21H29N7O14P2)
- Oxygen (C00007, O2)
- Formaldehyde (C00067, CH2O)
- H+ (C00080, H)
- Theophylline (C07130, C7H8N4O2)
- Caffeine (C07481, C8H10N4O2)

[Substrate-product pairs]
- NAD+ / NADH (RC00001)
- Formaldehyde / Caffeine (RC01797)
- Theophylline / Caffeine (RC01827)

[Pathways]
- Caffeine metabolism (map00232)
- Metabolic pathways (map01100)
- Biosynthesis of secondary metabolites (map01110)
- Microbial metabolism in diverse environments (map01120)

[Enzymes]
- (EC 1.13.12.-)

[Comment]
- caffeine demethylase
